vatalanib
organism not stated, Comparative Toxicogenomics Database, MeSH C404768

Vatalanib results in decreased activity of protein:
- KDR (PMID 23062100)
